Sofituzumab vedotin (USAN/INN)
KEGG drug D11241

Properties:
Type: Antibody-drug conjugate

Efficacy:
Antineoplastic

Targets:
MUC16 (CA125)

Classification:
Target-based classification of drugs > Cell surface molecules and ligands > Other cell surface molecules > Other > MUC16 (CA125)

Comment:
Treatment of ovarian cancer

Cross-references:
CAS: 1418200-58-4
PubChem: 384585219
